Text mining of the figure suggests these Homo sapiens genes: AR, CYP19A1, CYP27B1, CRMP1, UTRN, DENR, DNM1L, DAPK2, ATP8A2, H1-0, H1-1, H1-2, H1-3, H1-4, H1-5, H1-6, H1-7, H1-8, H1-10, H2AB1, H2AJ, H2AZ2, H2AX, MACROH2A1, MACROH2A2, H2AZ1, H2AC1, H2AC6, H2AC7, H2AC12, H2AC14, H2AC21, H2AC20, H2AC25, H2BC1, H2BC3, H2BC5, H2BC9, H2BC11, H2BC12, H2BC13, H2BC14, H2BC15, H2BC17, H2BC18, H2BC19P, H2BC20P, H2BC21, H2BC26, H2BC12L, H2BW2, H2BW1, H3-4, H3-5, H4C7, CAMP

Caption: Molecular mechanisms of EED-induced reproductive toxicity in males. This schematic illustrates the complex, interconnected molecular pathways through which environmental endocrine disruptors compromise male reproductive function. 1) Receptor-Mediated Signaling Disruption: EEDs interfere with nuclear hormone receptors, including androgen receptor (AR) antagonism (85% reduction in ARE activity, Ki = 4.3×10−6 M for BPA) and estrogen receptor (ER) modulation (ERα EC50 = 0.8 μM, ERβ EC50 = 1.2 μM for PCBs). Membrane signaling alterations include calcium homeostasis disruption (3.2-fold Ca2+ elevation) and cAMP pathway suppression (45% reduction). 2) Metabolic Enzyme System Dysregulation: Critical steroidogenic enzymes undergo inhibition, including 17β-hydroxysteroid dehydrogenase (HSD17B) suppression (IC50 = 2.2 μM for cadmium, 85% testosterone synthesis reduction) and aromatase (CYP19) upregulation (2.3-fold mRNA increase, 56% activity enhancement). Detoxification systems show impairment with glutathione (GSH) depletion to 35% of normal levels. 3) Oxidative Stress and Mitochondrial Dysfunction: Enhanced reactive oxygen species (ROS) production (3.4-fold increase) accompanies mitochondrial dysfunction, including 52% Complex I activity reduction, 67% ATP production decrease, and 45% membrane potential decline. 4) Molecular Pathway Integration: Oxidative stress cascades intersect with disrupted signaling pathways, affecting glycolytic metabolism (2.1-fold increase) and steroid synthesis coordination. 5) Emerging Epigenetic Mechanisms: Novel regulatory disruptions include microRNA dysregulation (miR-34c targeting AR mRNA, miR-320a affecting mitochondrial proteins), androgen receptor ubiquitination-mediated degradation, and histone modification alterations (H3K27ac, H3K4me3 dysregulation)
Paper: The impact, mechanisms and prevention strategies of environmental endocrine disruptors on male reproductive health. Xiaoyan Han, et al. Front Endocrinol (Lausanne). 2025;16(NA). PMC12520972, F2
Pathway figure: Molecular mechanisms of EED-induced reproductive toxicity in males
